SYNC
Organism: Homo sapiens
Identifier: Q9H7C4
Protein name: Syncoilin

Regulation collected from pathway and interaction resources:
Binding partners, no direction known: DES [HINT, HPRD, Lit-BM-17; PMID 11694502, 33961781]; GFAP [HINT, IntAct; PMID 33961781, 32814053]; NEFL [HINT, IntAct; PMID 33961781, 32814053]; VIM [HINT, IntAct; PMID 33961781, 35271311, 32814053]

Intercellular roles and location: intracellular